A biochemical reaction

Equation:
UDP-2,3-diacetamido-2,3-dideoxy-alpha-D-glucuronate + Archaeal dolichyl N-acetyl-alpha-D-glucosaminyl phosphate <=> UDP + Archaeal dolichyl 3-O-(2,3-diacetamido-2,3-dideoxy-beta-D-glucuronsyl)-N-acetyl-alpha-D-glucosaminyl phosphate

Compounds:
UDP (C00015, C9H14N2O12P2)
Archaeal dolichyl N-acetyl-alpha-D-glucosaminyl phosphate (C04678, C28H52NO9P(C5H8)n)
UDP-2,3-diacetamido-2,3-dideoxy-alpha-D-glucuronate (C19725, C19H28N4O18P2)
Archaeal dolichyl 3-O-(2,3-diacetamido-2,3-dideoxy-beta-D-glucuronsyl)-N-acetyl-alpha-D-glucosaminyl phosphate (C21213, C38H66N3O15P(C5H8)n)

Substrate-product pairs:
UDP / UDP-2,3-diacetamido-2,3-dideoxy-alpha-D-glucuronate (RC00005)
Archaeal dolichyl N-acetyl-alpha-D-glucosaminyl phosphate / Archaeal dolichyl 3-O-(2,3-diacetamido-2,3-dideoxy-beta-D-glucuronsyl)-N-acetyl-alpha-D-glucosaminyl phosphate (RC00049)

Name of this reaction: UDP-2,3-diacetamido-2,3-dideoxy-alpha-D-glucuronate:dolichyl N-acetyl-alpha-D-glucosaminyl-phosphate 3-beta-D-2,3-diacetamido-2,3-dideoxy-beta-D-glucuronosyltransferase
KEGG reaction R11224

Enzymes:
dolichyl N-acetyl-alpha-D-glucosaminyl phosphate 3-beta-D-2,3-diacetamido-2,3-dideoxy-beta-D-glucuronosyltransferase (EC 2.4.1.335)

Cross-references:
RHEA: 47599
